Organism: Homo sapiens

Regulation collected from pathway and interaction resources:
- GLS2+SLC17A6 complex acts on [this complex] [CellChatDB, CellPhoneDB; PMID 24155668, 31776169, 32594024]
- GLS2+SLC17A7 complex acts on [this complex] [CellChatDB, CellPhoneDB; PMID 24155668, 31776169, 32594024]
- GLS2+SLC17A8 complex acts on [this complex] [CellChatDB, CellPhoneDB; PMID 24155668, 31776169, 32594024]
- GLS2+SLC1A1 complex acts on [this complex] [CellChatDB, CellPhoneDB; PMID 24155668, 31776169, 32594024]
- GLS2+SLC1A2 complex acts on [this complex] [CellChatDB, CellPhoneDB; PMID 24155668, 31776169, 32594024]
- GLS2+SLC1A3 complex acts on [this complex] [CellChatDB, CellPhoneDB; PMID 24155668, 31776169, 32594024]
- GLS2+SLC1A6 complex acts on [this complex] [CellChatDB, CellPhoneDB; PMID 24155668, 31776169, 32594024]
- GLS2+SLC1A7 complex acts on [this complex] [CellChatDB, CellPhoneDB; PMID 24155668, 31776169, 32594024]
- GLS+SLC17A6 complex acts on [this complex] [CellChatDB, CellPhoneDB; PMID 24155668, 31776169, 32594024]
- GLS+SLC17A7 complex acts on [this complex] [CellChatDB, CellPhoneDB; PMID 24155668, 31776169, 32594024]
- GLS+SLC17A8 complex acts on [this complex] [CellChatDB, CellPhoneDB; PMID 24155668, 31776169, 32594024]
- GLS+SLC1A1 complex acts on [this complex] [CellChatDB, CellPhoneDB; PMID 24155668, 31776169, 32594024]
- GLS+SLC1A2 complex acts on [this complex] [CellChatDB, CellPhoneDB; PMID 24155668, 31776169, 32594024]
- GLS+SLC1A3 complex acts on [this complex] [CellChatDB, CellPhoneDB; PMID 24155668, 31776169, 32594024]
- GLS+SLC1A6 complex acts on [this complex] [CellChatDB, CellPhoneDB; PMID 24155668, 31776169, 32594024]
- GLS+SLC1A7 complex acts on [this complex] [CellChatDB, CellPhoneDB; PMID 24155668, 31776169, 32594024]

Intercellular roles and location: cell surface, ion channel, plasma membrane, receptor, transmembrane, transporter

Target: GRIK1+GRIK4
Identifier: complex of P39086_Q16099